Curated chemical-gene interactions, Comparative Toxicogenomics Database
Organism: Homo sapiens

Effects on cell and tissue processes:
- the compound results in increased cell death, in Brain, Astrocytes, Cells, Cultured (PMID 27796937)
- [the compound results in increased lactate dehydrogenase activity] which results in increased cell death, in Brain, Astrocytes, Cells, Cultured, Extracellular Space (PMID 27796937)
- the compound affects cellular calcium ion homeostasis, in Brain, Astrocytes, Cells, Cultured, Intracellular Space (PMID 27796937)
- the compound inhibits the reaction [Veratridine affects cellular calcium ion homeostasis], in Mesencephalon, Neural Stem Cells, Cell Line, Intracellular Space (PMID 33269408)
- the compound results in decreased cellular metabolic process, in Brain, Astrocytes, Cells, Cultured (PMID 27796937)
- the compound results in increased lactate dehydrogenase activity, in Brain, Astrocytes, Cells, Cultured, Extracellular Space (PMID 27796937)
- the compound affects reactive oxygen species metabolic process, in Brain, Astrocytes, Cells, Cultured (PMID 27796937)
- [the compound affects reactive oxygen species metabolic process] which results in increased abundance of Reactive Oxygen Species, in Brain, Astrocytes, Cells, Cultured (PMID 27796937)

Compound: Saxitoxin (MeSH D012530)
